19-Hydroxytabersonine (cpd08453) in ModelSEED biochemistry

formula C21H25N2O3, charge 1, mass 352.0; SMILES COC(=O)C1=C2Nc3ccccc3[C@@]23CC[NH+]2CC=C[C@@](C(C)O)(C1)[C@H]23; InChIKey XDGRXQNYJMQLPU-VFZBCNBRSA-O

KEGG C11642

Formed in:
- Tabersonine => 19-Hydroxytabersonine (rxn04103)
Consumed in:
- 19-Hydroxytabersonine <=> Horhammericine (rxn04102)